perfluorooctane sulfonic acid (part 3 of 5)
Gadus morhua, Comparative Toxicogenomics Database, MeSH C076994

- [Hydrocarbons, Chlorinated co-treated with pentabromodiphenyl ether co-treated with perfluorooctane sulfonic acid] results in increased expression of FKBP5 mRNA (PMID 37528559)
- [perfluorooctane sulfonic acid co-treated with perfluorooctanoic acid co-treated with perfluoro-n-nonanoic acid] results in increased expression of FKBP5 mRNA (PMID 33138996)
- [perfluorooctane sulfonic acid co-treated with perfluorooctanoic acid co-treated with perfluoro-n-nonanoic acid] results in decreased expression of FKRP mRNA (PMID 33138996)
- [Hydrocarbons, Chlorinated co-treated with pentabromodiphenyl ether co-treated with perfluorooctane sulfonic acid] results in decreased expression of FNBP4 mRNA (PMID 37528559)
- [perfluorooctane sulfonic acid co-treated with perfluorooctanoic acid co-treated with perfluoro-n-nonanoic acid] results in increased expression of FNDC1 mRNA (PMID 33138996)
- [perfluorooctane sulfonic acid co-treated with perfluorooctanoic acid co-treated with perfluoro-n-nonanoic acid] results in increased expression of FOSL1A mRNA (PMID 33138996)
- [perfluorooctane sulfonic acid co-treated with perfluorooctanoic acid co-treated with perfluoro-n-nonanoic acid] results in increased expression of FOSL2 mRNA (PMID 33138996)
- [perfluorooctane sulfonic acid co-treated with perfluorooctanoic acid co-treated with perfluoro-n-nonanoic acid] results in increased expression of FOXL2B mRNA (PMID 33138996)
- [perfluorooctane sulfonic acid co-treated with perfluorooctanoic acid co-treated with perfluoro-n-nonanoic acid] results in increased expression of FRMD4BB mRNA (PMID 33138996)
- [perfluorooctane sulfonic acid co-treated with perfluorooctanoic acid co-treated with perfluoro-n-nonanoic acid] results in increased expression of FRMD6 mRNA (PMID 33138996)
- [Hydrocarbons, Chlorinated co-treated with pentabromodiphenyl ether co-treated with perfluorooctane sulfonic acid] results in increased expression of FRYL mRNA (PMID 37528559)
- [perfluorooctane sulfonic acid co-treated with perfluorooctanoic acid co-treated with perfluoro-n-nonanoic acid] results in increased expression of FSTL1B mRNA (PMID 33138996)
- [perfluorooctane sulfonic acid co-treated with perfluorooctanoic acid co-treated with perfluoro-n-nonanoic acid] results in increased expression of FSTL3 mRNA (PMID 33138996)
- [perfluorooctane sulfonic acid co-treated with perfluorooctanoic acid co-treated with perfluoro-n-nonanoic acid] results in increased expression of FSTL5 mRNA (PMID 33138996)
- [perfluorooctane sulfonic acid co-treated with perfluorooctanoic acid co-treated with perfluoro-n-nonanoic acid] results in decreased expression of FTCD mRNA (PMID 33138996)
- [perfluorooctane sulfonic acid co-treated with perfluorooctanoic acid co-treated with perfluoro-n-nonanoic acid] results in increased expression of GABBR1A mRNA (PMID 33138996)
- [perfluorooctane sulfonic acid co-treated with perfluorooctanoic acid co-treated with perfluoro-n-nonanoic acid] results in increased expression of GABRA4 mRNA (PMID 33138996)
- [perfluorooctane sulfonic acid co-treated with perfluorooctanoic acid co-treated with perfluoro-n-nonanoic acid] results in increased expression of GADD45AA mRNA (PMID 33138996)
- [perfluorooctane sulfonic acid co-treated with perfluorooctanoic acid co-treated with perfluoro-n-nonanoic acid] results in increased expression of GADD45AB mRNA (PMID 33138996)
- [perfluorooctane sulfonic acid co-treated with perfluorooctanoic acid co-treated with perfluoro-n-nonanoic acid] results in increased expression of GADD45GA mRNA (PMID 33138996)
- [perfluorooctane sulfonic acid co-treated with perfluorooctanoic acid co-treated with perfluoro-n-nonanoic acid] results in increased expression of GAS7 mRNA (PMID 33138996)
- [perfluorooctane sulfonic acid co-treated with perfluorooctanoic acid co-treated with perfluoro-n-nonanoic acid] results in increased expression of GATA6 mRNA (PMID 33138996)
- [Hydrocarbons, Chlorinated co-treated with pentabromodiphenyl ether co-treated with perfluorooctane sulfonic acid] results in increased expression of GDE1 mRNA (PMID 37528559)
- [perfluorooctane sulfonic acid co-treated with perfluorooctanoic acid co-treated with perfluoro-n-nonanoic acid] results in increased expression of GDPD5A mRNA (PMID 33138996)
- [perfluorooctane sulfonic acid co-treated with perfluorooctanoic acid co-treated with perfluoro-n-nonanoic acid] results in decreased expression of GGT1A mRNA (PMID 33138996)
- [Hydrocarbons, Chlorinated co-treated with pentabromodiphenyl ether co-treated with perfluorooctane sulfonic acid] results in decreased expression of GIGYF2 mRNA (PMID 37528559)
- [perfluorooctane sulfonic acid co-treated with perfluorooctanoic acid co-treated with perfluoro-n-nonanoic acid] results in increased expression of GJB7 mRNA (PMID 33138996)
- [perfluorooctane sulfonic acid co-treated with perfluorooctanoic acid co-treated with perfluoro-n-nonanoic acid] results in increased expression of GNG2 mRNA (PMID 33138996)
- [Hydrocarbons, Chlorinated co-treated with pentabromodiphenyl ether co-treated with perfluorooctane sulfonic acid] results in decreased expression of GOLGA5 mRNA (PMID 37528559)
- [Hydrocarbons, Chlorinated co-treated with pentabromodiphenyl ether co-treated with perfluorooctane sulfonic acid] results in decreased expression of GPS2 mRNA (PMID 37528559)
- [Hydrocarbons, Chlorinated co-treated with pentabromodiphenyl ether co-treated with perfluorooctane sulfonic acid] results in decreased expression of GRAMD1C mRNA (PMID 37528559)
- [perfluorooctane sulfonic acid co-treated with perfluorooctanoic acid co-treated with perfluoro-n-nonanoic acid] results in increased expression of GRAP2B mRNA (PMID 33138996)
- [perfluorooctane sulfonic acid co-treated with perfluorooctanoic acid co-treated with perfluoro-n-nonanoic acid] results in increased expression of GRB10B mRNA (PMID 33138996)
- [perfluorooctane sulfonic acid co-treated with perfluorooctanoic acid co-treated with perfluoro-n-nonanoic acid] results in increased expression of GRB14 mRNA (PMID 33138996)
- [perfluorooctane sulfonic acid co-treated with perfluorooctanoic acid co-treated with perfluoro-n-nonanoic acid] results in increased expression of GRM7 mRNA (PMID 33138996)
- [perfluorooctane sulfonic acid co-treated with perfluorooctanoic acid co-treated with perfluoro-n-nonanoic acid] results in increased expression of GSNA mRNA (PMID 33138996)
- [Hydrocarbons, Chlorinated co-treated with pentabromodiphenyl ether co-treated with perfluorooctane sulfonic acid] results in increased expression of GUCY1B1 mRNA (PMID 37528559)
- [perfluorooctane sulfonic acid co-treated with perfluorooctanoic acid co-treated with perfluoro-n-nonanoic acid] results in increased expression of H1F0 mRNA (PMID 33138996)
- [perfluorooctane sulfonic acid co-treated with perfluorooctanoic acid co-treated with perfluoro-n-nonanoic acid] results in increased expression of HAS2 mRNA (PMID 33138996)
- [perfluorooctane sulfonic acid co-treated with perfluorooctanoic acid co-treated with perfluoro-n-nonanoic acid] results in increased expression of HBAE1.3 mRNA (PMID 33138996)
- [perfluorooctane sulfonic acid co-treated with perfluorooctanoic acid co-treated with perfluoro-n-nonanoic acid] results in increased expression of HBBE2 mRNA (PMID 33138996)
- [Hydrocarbons, Chlorinated co-treated with pentabromodiphenyl ether co-treated with perfluorooctane sulfonic acid] results in decreased expression of HEATR5B mRNA (PMID 37528559)
- [perfluorooctane sulfonic acid co-treated with perfluorooctanoic acid co-treated with perfluoro-n-nonanoic acid] results in increased expression of HEY1 mRNA (PMID 33138996)
- [perfluorooctane sulfonic acid co-treated with perfluorooctanoic acid co-treated with perfluoro-n-nonanoic acid] results in increased expression of HIVEP2A mRNA (PMID 33138996)
- [Hydrocarbons, Chlorinated co-treated with pentabromodiphenyl ether co-treated with perfluorooctane sulfonic acid] results in decreased expression of HMGXB3 mRNA (PMID 37528559)
- [perfluorooctane sulfonic acid co-treated with perfluorooctanoic acid co-treated with perfluoro-n-nonanoic acid] results in increased expression of HORMAD1 mRNA (PMID 33138996)
- [perfluorooctane sulfonic acid co-treated with perfluorooctanoic acid co-treated with perfluoro-n-nonanoic acid] results in increased expression of HSP90AA1.1 mRNA (PMID 33138996)
- [perfluorooctane sulfonic acid co-treated with perfluorooctanoic acid co-treated with perfluoro-n-nonanoic acid] results in increased expression of HSP90AA1.2 mRNA (PMID 33138996)
- [perfluorooctane sulfonic acid co-treated with perfluorooctanoic acid co-treated with perfluoro-n-nonanoic acid] results in increased expression of HSPA2 mRNA (PMID 33138996)
- [perfluorooctane sulfonic acid co-treated with perfluorooctanoic acid co-treated with perfluoro-n-nonanoic acid] results in increased expression of HSPB1 mRNA (PMID 33138996)
- [perfluorooctane sulfonic acid co-treated with perfluorooctanoic acid co-treated with perfluoro-n-nonanoic acid] results in increased expression of HSPB7 mRNA (PMID 33138996)
- [perfluorooctane sulfonic acid co-treated with perfluorooctanoic acid co-treated with perfluoro-n-nonanoic acid] results in increased expression of HSPB8 mRNA (PMID 33138996)
- [perfluorooctane sulfonic acid co-treated with perfluorooctanoic acid co-treated with perfluoro-n-nonanoic acid] results in increased expression of HTRA1B mRNA (PMID 33138996)
- [perfluorooctane sulfonic acid co-treated with perfluorooctanoic acid co-treated with perfluoro-n-nonanoic acid] results in increased expression of HTRA3 mRNA (PMID 33138996)
- [Hydrocarbons, Chlorinated co-treated with pentabromodiphenyl ether co-treated with perfluorooctane sulfonic acid] results in decreased expression of ICE2 mRNA (PMID 37528559)
- [perfluorooctane sulfonic acid co-treated with perfluorooctanoic acid co-treated with perfluoro-n-nonanoic acid] results in increased expression of IFI35 mRNA (PMID 33138996)
- [Hydrocarbons, Chlorinated co-treated with pentabromodiphenyl ether co-treated with perfluorooctane sulfonic acid] results in increased expression of IFT20 mRNA (PMID 37528559)
- [perfluorooctane sulfonic acid co-treated with perfluorooctanoic acid co-treated with perfluoro-n-nonanoic acid] results in decreased expression of IGF1RA mRNA (PMID 33138996)
- [perfluorooctane sulfonic acid co-treated with perfluorooctanoic acid co-treated with perfluoro-n-nonanoic acid] results in increased expression of IGFBP1A mRNA (PMID 33138996)
- [perfluorooctane sulfonic acid co-treated with perfluorooctanoic acid co-treated with perfluoro-n-nonanoic acid] results in increased expression of IGFBP3 mRNA (PMID 33138996)
- [perfluorooctane sulfonic acid co-treated with perfluorooctanoic acid co-treated with perfluoro-n-nonanoic acid] results in increased expression of IGFBP5A mRNA (PMID 33138996)
- [perfluorooctane sulfonic acid co-treated with perfluorooctanoic acid co-treated with perfluoro-n-nonanoic acid] results in increased expression of IGFLR1 mRNA (PMID 33138996)
- [Hydrocarbons, Chlorinated co-treated with pentabromodiphenyl ether co-treated with perfluorooctane sulfonic acid] results in decreased expression of IGHMBP2 mRNA (PMID 37528559)
- [perfluorooctane sulfonic acid co-treated with perfluorooctanoic acid co-treated with perfluoro-n-nonanoic acid] results in increased expression of IKBKB mRNA (PMID 33138996)
- [Hydrocarbons, Chlorinated co-treated with pentabromodiphenyl ether co-treated with perfluorooctane sulfonic acid] results in decreased expression of IKBKG mRNA (PMID 37528559)
- [perfluorooctane sulfonic acid co-treated with perfluorooctanoic acid co-treated with perfluoro-n-nonanoic acid] results in decreased expression of IL17RD mRNA (PMID 33138996)
- [perfluorooctane sulfonic acid co-treated with perfluorooctanoic acid co-treated with perfluoro-n-nonanoic acid] results in increased expression of INAB mRNA (PMID 33138996)
- [Hydrocarbons, Chlorinated co-treated with pentabromodiphenyl ether co-treated with perfluorooctane sulfonic acid] results in decreased expression of INPP5B mRNA (PMID 37528559)
- [perfluorooctane sulfonic acid co-treated with perfluorooctanoic acid co-treated with perfluoro-n-nonanoic acid] results in decreased expression of INTS2 mRNA (PMID 33138996)
- [Hydrocarbons, Chlorinated co-treated with pentabromodiphenyl ether co-treated with perfluorooctane sulfonic acid] results in decreased expression of INTS3 mRNA (PMID 37528559)
- [perfluorooctane sulfonic acid co-treated with perfluorooctanoic acid co-treated with perfluoro-n-nonanoic acid] results in increased expression of IRF7 mRNA (PMID 33138996)
- [perfluorooctane sulfonic acid co-treated with perfluorooctanoic acid co-treated with perfluoro-n-nonanoic acid] results in increased expression of IRF9 mRNA (PMID 33138996)
- [perfluorooctane sulfonic acid co-treated with perfluorooctanoic acid co-treated with perfluoro-n-nonanoic acid] results in increased expression of ISYNA1 mRNA (PMID 33138996)
- [perfluorooctane sulfonic acid co-treated with perfluorooctanoic acid co-treated with perfluoro-n-nonanoic acid] results in increased expression of ITGB1A mRNA (PMID 33138996)
- [perfluorooctane sulfonic acid co-treated with perfluorooctanoic acid co-treated with perfluoro-n-nonanoic acid] results in increased expression of ITPKA mRNA (PMID 33138996)
- [perfluorooctane sulfonic acid co-treated with perfluorooctanoic acid co-treated with perfluoro-n-nonanoic acid] results in increased expression of JUND mRNA (PMID 33138996)
- [perfluorooctane sulfonic acid co-treated with perfluorooctanoic acid co-treated with perfluoro-n-nonanoic acid] results in decreased expression of KANK1 mRNA (PMID 33138996)
- [perfluorooctane sulfonic acid co-treated with perfluorooctanoic acid co-treated with perfluoro-n-nonanoic acid] results in increased expression of KANK2 mRNA (PMID 33138996)
- [perfluorooctane sulfonic acid co-treated with perfluorooctanoic acid co-treated with perfluoro-n-nonanoic acid] results in increased expression of KCNJ3A mRNA (PMID 33138996)
- [perfluorooctane sulfonic acid co-treated with perfluorooctanoic acid co-treated with perfluoro-n-nonanoic acid] results in increased expression of KCNJ9 mRNA (PMID 33138996)
- [perfluorooctane sulfonic acid co-treated with perfluorooctanoic acid co-treated with perfluoro-n-nonanoic acid] results in increased expression of KCNN4 mRNA (PMID 33138996)
- [perfluorooctane sulfonic acid co-treated with perfluorooctanoic acid co-treated with perfluoro-n-nonanoic acid] results in decreased expression of KDM6A mRNA (PMID 33138996)
- [Hydrocarbons, Chlorinated co-treated with pentabromodiphenyl ether co-treated with perfluorooctane sulfonic acid] results in decreased expression of KHDC4 mRNA (PMID 37528559)
- [perfluorooctane sulfonic acid co-treated with perfluorooctanoic acid co-treated with perfluoro-n-nonanoic acid] results in decreased expression of KIF4 mRNA (PMID 33138996)
- [Hydrocarbons, Chlorinated co-treated with pentabromodiphenyl ether co-treated with perfluorooctane sulfonic acid] results in decreased expression of KIF7 mRNA (PMID 37528559)
- [perfluorooctane sulfonic acid co-treated with perfluorooctanoic acid co-treated with perfluoro-n-nonanoic acid] results in increased expression of KLF11B mRNA (PMID 33138996)
- [perfluorooctane sulfonic acid co-treated with perfluorooctanoic acid co-treated with perfluoro-n-nonanoic acid] results in increased expression of KLF12B mRNA (PMID 33138996)
- [perfluorooctane sulfonic acid co-treated with perfluorooctanoic acid co-treated with perfluoro-n-nonanoic acid] results in increased expression of KLF2B mRNA (PMID 33138996)
- [perfluorooctane sulfonic acid co-treated with perfluorooctanoic acid co-treated with perfluoro-n-nonanoic acid] results in increased expression of KLF6A mRNA (PMID 33138996)
- [Hydrocarbons, Chlorinated co-treated with pentabromodiphenyl ether co-treated with perfluorooctane sulfonic acid] results in increased expression of KLHDC2 mRNA (PMID 37528559)
- [perfluorooctane sulfonic acid co-treated with perfluorooctanoic acid co-treated with perfluoro-n-nonanoic acid] results in decreased expression of KMT2D mRNA (PMID 33138996)
- [perfluorooctane sulfonic acid co-treated with perfluorooctanoic acid co-treated with perfluoro-n-nonanoic acid] results in decreased expression of KNTC1 mRNA (PMID 33138996)
- [perfluorooctane sulfonic acid co-treated with perfluorooctanoic acid co-treated with perfluoro-n-nonanoic acid] results in increased expression of LCAT mRNA (PMID 33138996)
- [perfluorooctane sulfonic acid co-treated with perfluorooctanoic acid co-treated with perfluoro-n-nonanoic acid] results in increased expression of LCK mRNA (PMID 33138996)
- [perfluorooctane sulfonic acid co-treated with perfluorooctanoic acid co-treated with perfluoro-n-nonanoic acid] results in increased expression of LCP1 mRNA (PMID 33138996)
- [Hydrocarbons, Chlorinated co-treated with pentabromodiphenyl ether co-treated with perfluorooctane sulfonic acid] results in increased expression of LDLRAP1B mRNA (PMID 37528559)
- [perfluorooctane sulfonic acid co-treated with perfluorooctanoic acid co-treated with perfluoro-n-nonanoic acid] results in increased expression of LEF1 mRNA (PMID 33138996)
- [perfluorooctane sulfonic acid co-treated with perfluorooctanoic acid co-treated with perfluoro-n-nonanoic acid] results in increased expression of LGMN mRNA (PMID 33138996)
- [perfluorooctane sulfonic acid co-treated with perfluorooctanoic acid co-treated with perfluoro-n-nonanoic acid] results in increased expression of LHFPL6 mRNA (PMID 33138996)
- [perfluorooctane sulfonic acid co-treated with perfluorooctanoic acid co-treated with perfluoro-n-nonanoic acid] results in increased expression of LHX9 mRNA (PMID 33138996)
- [perfluorooctane sulfonic acid co-treated with perfluorooctanoic acid co-treated with perfluoro-n-nonanoic acid] results in increased expression of LIN7A mRNA (PMID 33138996)
- [Hydrocarbons, Chlorinated co-treated with pentabromodiphenyl ether co-treated with perfluorooctane sulfonic acid] results in increased expression of LIX1L mRNA (PMID 37528559)
- [perfluorooctane sulfonic acid co-treated with perfluorooctanoic acid co-treated with perfluoro-n-nonanoic acid] results in increased expression of LMNA mRNA (PMID 33138996)
- [perfluorooctane sulfonic acid co-treated with perfluorooctanoic acid co-treated with perfluoro-n-nonanoic acid] results in increased expression of LPAR3 mRNA (PMID 33138996)
- [perfluorooctane sulfonic acid co-treated with perfluorooctanoic acid co-treated with perfluoro-n-nonanoic acid] results in decreased expression of LRIT3A mRNA (PMID 33138996)
- [perfluorooctane sulfonic acid co-treated with perfluorooctanoic acid co-treated with perfluoro-n-nonanoic acid] results in increased expression of LTAP1 mRNA (PMID 33138996)
- [perfluorooctane sulfonic acid co-treated with perfluorooctanoic acid co-treated with perfluoro-n-nonanoic acid] results in increased expression of LTBP1 mRNA (PMID 33138996)
- [perfluorooctane sulfonic acid co-treated with perfluorooctanoic acid co-treated with perfluoro-n-nonanoic acid] results in increased expression of LTC4S mRNA (PMID 33138996)
- [Hydrocarbons, Chlorinated co-treated with pentabromodiphenyl ether co-treated with perfluorooctane sulfonic acid] results in decreased expression of LUC7L3 mRNA (PMID 37528559)
- [perfluorooctane sulfonic acid co-treated with perfluorooctanoic acid co-treated with perfluoro-n-nonanoic acid] results in increased expression of M1AP mRNA (PMID 33138996)
- [perfluorooctane sulfonic acid co-treated with perfluorooctanoic acid co-treated with perfluoro-n-nonanoic acid] results in increased expression of MAATS1 mRNA (PMID 33138996)
- [perfluorooctane sulfonic acid co-treated with perfluorooctanoic acid co-treated with perfluoro-n-nonanoic acid] results in increased expression of MAMDC2 mRNA (PMID 33138996)
- [perfluorooctane sulfonic acid co-treated with perfluorooctanoic acid co-treated with perfluoro-n-nonanoic acid] results in decreased expression of MAML1 mRNA (PMID 33138996)
- [Hydrocarbons, Chlorinated co-treated with pentabromodiphenyl ether co-treated with perfluorooctane sulfonic acid] results in increased expression of MAP2K7 mRNA (PMID 37528559)
- [Hydrocarbons, Chlorinated co-treated with pentabromodiphenyl ether co-treated with perfluorooctane sulfonic acid] results in decreased expression of MAP3K4 mRNA (PMID 37528559)
- [perfluorooctane sulfonic acid co-treated with perfluorooctanoic acid co-treated with perfluoro-n-nonanoic acid] results in increased expression of MAPK11 mRNA (PMID 33138996)
- [perfluorooctane sulfonic acid co-treated with perfluorooctanoic acid co-treated with perfluoro-n-nonanoic acid] results in increased expression of MAPK4 mRNA (PMID 33138996)
- [perfluorooctane sulfonic acid co-treated with perfluorooctanoic acid co-treated with perfluoro-n-nonanoic acid] results in increased expression of MAPKAPK3 mRNA (PMID 33138996)
- [perfluorooctane sulfonic acid co-treated with perfluorooctanoic acid co-treated with perfluoro-n-nonanoic acid] results in increased expression of MAPRE2 mRNA (PMID 33138996)
- [perfluorooctane sulfonic acid co-treated with perfluorooctanoic acid co-treated with perfluoro-n-nonanoic acid] results in increased expression of MBNL1 mRNA (PMID 33138996)
- [perfluorooctane sulfonic acid co-treated with perfluorooctanoic acid co-treated with perfluoro-n-nonanoic acid] results in increased expression of MCAMA mRNA (PMID 33138996)
- [perfluorooctane sulfonic acid co-treated with perfluorooctanoic acid co-treated with perfluoro-n-nonanoic acid] results in increased expression of MCTP2B mRNA (PMID 33138996)
- [perfluorooctane sulfonic acid co-treated with perfluorooctanoic acid co-treated with perfluoro-n-nonanoic acid] results in increased expression of MDKA mRNA (PMID 33138996)
- [perfluorooctane sulfonic acid co-treated with perfluorooctanoic acid co-treated with perfluoro-n-nonanoic acid] results in decreased expression of MECOM mRNA (PMID 33138996)
- [perfluorooctane sulfonic acid co-treated with perfluorooctanoic acid co-treated with perfluoro-n-nonanoic acid] results in increased expression of MED13A mRNA (PMID 33138996)
- [perfluorooctane sulfonic acid co-treated with perfluorooctanoic acid co-treated with perfluoro-n-nonanoic acid] results in decreased expression of MED13B mRNA (PMID 33138996)
- [perfluorooctane sulfonic acid co-treated with perfluorooctanoic acid co-treated with perfluoro-n-nonanoic acid] results in increased expression of MERTKA mRNA (PMID 33138996)
- [perfluorooctane sulfonic acid co-treated with perfluorooctanoic acid co-treated with perfluoro-n-nonanoic acid] results in increased expression of MID2 mRNA (PMID 33138996)
- [Hydrocarbons, Chlorinated co-treated with pentabromodiphenyl ether co-treated with perfluorooctane sulfonic acid] results in increased expression of MIEF2 mRNA (PMID 37528559)
- [perfluorooctane sulfonic acid co-treated with perfluorooctanoic acid co-treated with perfluoro-n-nonanoic acid] results in increased expression of MLLT6 mRNA (PMID 33138996)
- [Hydrocarbons, Chlorinated co-treated with pentabromodiphenyl ether co-treated with perfluorooctane sulfonic acid] results in increased expression of MLX mRNA (PMID 37528559)
- [perfluorooctane sulfonic acid co-treated with perfluorooctanoic acid co-treated with perfluoro-n-nonanoic acid] results in increased expression of MMP2 mRNA (PMID 33138996)
- [perfluorooctane sulfonic acid co-treated with perfluorooctanoic acid co-treated with perfluoro-n-nonanoic acid] results in increased expression of MPDZ mRNA (PMID 33138996)
- [perfluorooctane sulfonic acid co-treated with perfluorooctanoic acid co-treated with perfluoro-n-nonanoic acid] results in increased expression of MPEG1.2 mRNA (PMID 33138996)
- [perfluorooctane sulfonic acid co-treated with perfluorooctanoic acid co-treated with perfluoro-n-nonanoic acid] results in increased expression of MPZL2 mRNA (PMID 33138996)
- [perfluorooctane sulfonic acid co-treated with perfluorooctanoic acid co-treated with perfluoro-n-nonanoic acid] results in increased expression of MRC1B mRNA (PMID 33138996)
- [perfluorooctane sulfonic acid co-treated with perfluorooctanoic acid co-treated with perfluoro-n-nonanoic acid] results in increased expression of MSN mRNA (PMID 33138996)
- [perfluorooctane sulfonic acid co-treated with perfluorooctanoic acid co-treated with perfluoro-n-nonanoic acid] results in increased expression of MST1 mRNA (PMID 33138996)
- [perfluorooctane sulfonic acid co-treated with perfluorooctanoic acid co-treated with perfluoro-n-nonanoic acid] results in decreased expression of MYH9A mRNA (PMID 33138996)
- [perfluorooctane sulfonic acid co-treated with perfluorooctanoic acid co-treated with perfluoro-n-nonanoic acid] results in increased expression of MYL9A mRNA (PMID 33138996)
- [perfluorooctane sulfonic acid co-treated with perfluorooctanoic acid co-treated with perfluoro-n-nonanoic acid] results in increased expression of MYO1F mRNA (PMID 33138996)
